A lipid-related gene of Macaca mulatta (LIPID MAPS Proteome Database).

Similarity: Belongs to the short-chain dehydrogenases/reductases (SDR) family.
GO function: steroid dehydrogenase activity (IEA)
GO process: androgen catabolic process (IEA)
GO component: cytoplasm (IEA); lipid particle (IEA)
Domains: Glucose/ribitol dehydrogenase; NAD(P)-binding domain; Short-chain dehydrogenase/reductase SDR

Name of this entry: HSD17B11, hydroxysteroid (17-beta) dehydrogenase 11 (Macaca mulatta).